MNXR169080: reaction in the MetaNetX namespace

Reaction: 5'-deoxyadenosine (MNXM1103313) + A (MNXM35) + L-methionine (MNXM738804) + neomycin B (MNXM95425) = AH2 (MNXM1105763) + neomycin C (MNXM12448) + S-adenosyl-L-methionine (MNXM1363767)
Not balanced or not checked.
Compounds:
- 5'-deoxyadenosine (MNXM1103313; chebi:17319), C10H13N5O3, charge 0, SMILES C[C@H]1O[C@@H](N2C=NC3=C2N=CN=C3N)[C@H](O)[C@@H]1O
- A (MNXM35; chebi:13193), H4*, charge 0, SMILES [H][*]([H])([H])[H]
- L-methionine (MNXM738804; chebi:57844), C5H11NO2S, charge 0, SMILES CSCC[C@H]([NH3+])C(=O)[O-]
- neomycin B (MNXM95425; chebi:87835), C23H52N6O13, charge 6, SMILES [NH3+]C[C@@H]1O[C@H](O[C@H]2[C@@H](O)[C@H](O[C@@H]3[C@@H](O)[C@H]([NH3+])C[C@H]([NH3+])[C@H]3O[C@H]3O[C@H](C[NH3+])[C@@H](O)[C@H](O)[C@H]3[NH3+])O[C@@H]2CO)[C@H]([NH3+])[C@@H](O)[C@@H]1O
- AH2 (MNXM1105763; chebi:17499), H4*, charge 0, SMILES [H][*]([H])([H])[H]
- neomycin C (MNXM12448; chebi:65077), C23H52N6O13, charge 6, SMILES [NH3+]C[C@H]1O[C@H](O[C@H]2[C@H](O[C@@H]3O[C@H](CO)[C@@H](O[C@H]4O[C@H](C[NH3+])[C@@H](O)[C@H](O)[C@H]4[NH3+])[C@H]3O)[C@@H](O)[C@H]([NH3+])C[C@@H]2[NH3+])[C@H]([NH3+])[C@@H](O)[C@@H]1O
- S-adenosyl-L-methionine (MNXM1363767; chebi:59789), C15H23N6O5S, charge 1, SMILES C[S+](CC[C@H]([NH3+])C(=O)[O-])C[C@H]1O[C@@H](N2C=NC3=C2N=CN=C3N)[C@H](O)[C@@H]1O

The same reaction in each source database:
- Rhea 47692: neomycin C + AH2 + S-adenosyl-L-methionine = neomycin B + 5'-deoxyadenosine + L-methionine + A + H(+)
